Type: protein
Organism: Homo sapiens

Targets:
1. [this protein] up-regulates MAPK7 (indirect). PMID 11782488
2. [this protein] up-regulates the activity of MMP3 (indirect). PMID 23967200
3. [this protein] up-regulates the activity of TGFA (indirect). PMID 17251915
4. [this protein] up-regulates AREG by cleavage. PMID 17251915
5. [this protein] up-regulates TGFA by cleavage. PMID 17251915
6. [this protein] up-regulates the activity of ABL1 by phosphorylation at Tyr393, Tyr226. PMID 11847100
7. [this protein] up-regulates the activity of ACLY by phosphorylation at Tyr252, Tyr682, Tyr227, Tyr1006. PMID 32420483
8. [this protein] up-regulates the activity of ADAM17 by phosphorylation. PMID 25371038
9. [this protein] up-regulates the activity of AKT (protein family) by phosphorylation at Tyr326, Tyr315. PMID 11445557, PMID 12600984
10. [this protein] up-regulates the activity of AKT1 by phosphorylation at Tyr326, Tyr315. PMID 11445557, PMID 12600984
11. [this protein] up-regulates ANXA1 by phosphorylation at Tyr21. PMID 24103589
12. [this protein] up-regulates ANXA2 by phosphorylation at Tyr24. PMID 15302870
13. [this protein] up-regulates the activity of AR by phosphorylation at Tyr535. PMID 20383201
14. [this protein] up-regulates ARAF by phosphorylation at Tyr301. PMID 9020159
15. [this protein] up-regulates the activity of ARAF by phosphorylation at Tyr302. PMID 9020159
16. [this protein] up-regulates ARHGAP35 by phosphorylation at Tyr1105. PMID 9819392
17. [this protein] up-regulates the activity of ARHGAP5 by phosphorylation at Tyr1109. PMID 9819392, PMID 24858043
18. [this protein] up-regulates the activity of ARHGEF2 by phosphorylation at Tyr198. PMID 31420453
19. [this protein] up-regulates ARHGEF4 by phosphorylation at Tyr165. PMID 18653540
20. [this protein] up-regulates the activity of ARHGEF5 by phosphorylation. PMID 21525037
21. [this protein] up-regulates the activity of ATG9A by phosphorylation at Tyr8. PMID 27934868
22. [this protein] up-regulates the activity of AURKA by phosphorylation at Thr288. PMID 25501815
23. [this protein] up-regulates the activity of BAIAP2L1 by phosphorylation at Tyr163, Tyr274, Tyr439, Tyr293, Tyr37, Tyr156. PMID 21840312
24. [this protein] up-regulates the activity of BCAR1 by phosphorylation at Tyr115, Tyr666, Tyr287, Tyr234, Tyr165, Tyr653, Tyr128, Tyr179, Tyr664, Tyr387, Tyr192, Tyr267, Tyr249, Tyr362. PMID 12972425, PMID 11604500, PMID 22710723
25. [this protein] up-regulates the activity of BCKDK by phosphorylation at Tyr246. PMID 32238881
26. [this protein] stabilizes BCKDK by phosphorylation at Tyr246. PMID 32238881
27. [this protein] up-regulates BDKRB2 by phosphorylation at Tyr347, Tyr177. PMID 16226010
28. [this protein] up-regulates BMX by phosphorylation at Tyr566. PMID 10688651
29. [this protein] up-regulates the activity of BTK by phosphorylation at Tyr551. PMID 8629002
30. [this protein] up-regulates the activity of CACNA1C by phosphorylation at Tyr2217. PMID 17942635
31. [this protein] up-regulates the activity of CAPN2 by phosphorylation at Tyr625. PMID 35697802
32. [this protein] up-regulates the activity of CASP7 by phosphorylation. PMID 24407236
33. [this protein] up-regulates the activity of CASP9 by phosphorylation at Tyr251. PMID 29844931
34. [this protein] up-regulates CBLC by phosphorylation at Tyr341. PMID 20525694
35. [this protein] up-regulates the activity of CD46 by phosphorylation at Tyr321. PMID 11901164
36. [this protein] up-regulates CDC42 by phosphorylation at Tyr64. PMID 14506284
37. [this protein] up-regulates CDH5 by phosphorylation at Tyr685. PMID 16909109
38. [this protein] up-regulates the activity of CEACAM1 by phosphorylation at Tyr520, Tyr493. PMID 9867848
39. [this protein] up-regulates the activity of CELF2 by phosphorylation at Tyr63. PMID 17855367
40. [this protein] up-regulates the activity of CHKA by phosphorylation at Tyr197, Tyr333. PMID 21822308
41. [this protein] up-regulates the activity of CIT by phosphorylation. PMID 27551053
42. [this protein] up-regulates CLTC by phosphorylation at Tyr1477. PMID 10089883
43. [this protein] up-regulates the activity of CNKSR1 by phosphorylation at Tyr26, Tyr665, Tyr519. PMID 26319181
44. [this protein] up-regulates the activity of CORO7 by phosphorylation at Tyr758. PMID 18581049
45. [this protein] up-regulates the activity of CTNNB1 by phosphorylation at Tyr654. PMID 11279024
46. [this protein] up-regulates CTNNB1 by phosphorylation at Tyr333. PMID 22056988
47. [this protein] up-regulates the activity of CTNND1 by phosphorylation at Tyr228, Tyr296, Tyr96, Tyr257, Tyr302, Tyr112, Tyr291, Tyr280. PMID 11382764
48. [this protein] up-regulates the activity of CTNND2 by phosphorylation at Tyr1157, Tyr1154. PMID 24412473
49. [this protein] up-regulates CYP19A1 by phosphorylation at Tyr361. PMID 19556341
50. [this protein] up-regulates the activity of DAAM1 by phosphorylation. PMID 31406243
51. [this protein] up-regulates the activity of DAB1 by phosphorylation at Tyr232, Tyr220, Tyr185, Tyr198. PMID 11279201
52. [this protein] up-regulates the activity of DAPP1 by phosphorylation at Tyr139. PMID 10880360
53. [this protein] up-regulates DDR2 by phosphorylation at Tyr740, Tyr736, Tyr741. PMID 16186108
54. [this protein] up-regulates DGKA by phosphorylation at Tyr335. PMID 17700527
55. [this protein] up-regulates DLG4 by phosphorylation at Tyr523. PMID 24981431
56. [this protein] up-regulates the activity of DNM1 by phosphorylation at Tyr597, Tyr231. PMID 12011079, PMID 9880482
57. [this protein] up-regulates the activity of DNM2 by phosphorylation at Tyr231, Tyr597. PMID 32457704
58. [this protein] up-regulates the activity of EGFR by phosphorylation at Tyr1110, Tyr1016, Tyr869, Tyr1172. PMID 8845374, PMID 11983694
59. [this protein] up-regulates EGFR by phosphorylation at Tyr1125. PMID 8845374
60. [this protein] up-regulates ENO1 by phosphorylation at Tyr44. PMID 24841372, PMID 7629021
61. [this protein] up-regulates the activity of EPHA2 by phosphorylation at Tyr594. PMID 24457997
62. [this protein] up-regulates the activity of ERBB2 by phosphorylation. PMID 26114632
63. [this protein] up-regulates ESR1 by phosphorylation at Tyr537. PMID 9500442
64. [this protein] up-regulates EZR by phosphorylation at Tyr146, Tyr478. PMID 15647376, PMID 22397367, PMID 15623525
65. [this protein] up-regulates Enolase (protein family) by phosphorylation. PMID 24841372
66. [this protein] up-regulates FBXO5 by phosphorylation at Tyr142. PMID 20717963
67. [this protein] up-regulates the activity of FCRL3 by phosphorylation at Tyr722, Tyr692, Tyr662, Tyr650. PMID 12051764
68. [this protein] up-regulates the activity of FERMT2 by phosphorylation at Tyr193. PMID 26037143
69. [this protein] up-regulates the activity of FHIT by phosphorylation at Tyr114. PMID 15835917
70. [this protein] up-regulates the activity of FHL1 by phosphorylation at Tyr149. PMID 29434030
71. [this protein] up-regulates the activity of FHOD1 by phosphorylation at Tyr99. PMID 24331927
72. [this protein] up-regulates the activity of FLOT1 by phosphorylation at Tyr56, Tyr149. PMID 24983503
73. [this protein] up-regulates FLT4 by phosphorylation at Tyr830, Tyr1063, Tyr1333, Tyr1337, Tyr853, Tyr833. PMID 20431062
74. [this protein] up-regulates the activity of FOXM1 by phosphorylation. PMID 19665017
75. [this protein] up-regulates the activity of G6PD by phosphorylation at Tyr112. PMID 33686238
76. [this protein] up-regulates the activity of GAB1 by phosphorylation at Tyr259, Tyr373, Tyr627, Tyr317. PMID 19881549
77. [this protein] up-regulates GAB1 by phosphorylation at Tyr242. PMID 19881549
78. [this protein] up-regulates the activity of GAK by phosphorylation at Tyr1149, Tyr412. PMID 28135906
79. [this protein] up-regulates the activity of GIT1 by phosphorylation at Tyr246, Tyr284. PMID 24699139
80. [this protein] up-regulates the activity of GLO1 by phosphorylation at Tyr136. PMID 34838714
81. [this protein] up-regulates GLRB by phosphorylation at Tyr435. PMID 11882681
82. [this protein] up-regulates the activity of GRIK2 by phosphorylation at Tyr590. PMID 25201974
83. [this protein] up-regulates GRIN2A by phosphorylation at Tyr1325. PMID 19834457
84. [this protein] up-regulates the activity of GRIN2A by phosphorylation at Tyr1387, Tyr1267, Tyr1105. PMID 10195142
85. [this protein] up-regulates the activity of GRIN2B by phosphorylation at Tyr1474. PMID 11483655
86. [this protein] up-regulates the activity of GRK2 by phosphorylation at Tyr92, Tyr86, Tyr13. PMID 16725308
87. [this protein] up-regulates GSN by phosphorylation at Tyr465. PMID 10210201
88. [this protein] up-regulates the activity of GTF2I by phosphorylation at Tyr652, Tyr248. PMID 11934902
89. [this protein] up-regulates GlyR (protein family) by phosphorylation. PMID 11882681
90. [this protein] up-regulates the activity of GlyR (protein family) by phosphorylation. PMID 11882681
91. [this protein] up-regulates the activity of HCN2 by phosphorylation at Tyr476. PMID 26280531
92. [this protein] up-regulates HCN4 by phosphorylation at Tyr531. PMID 17977941
93. [this protein] up-regulates the activity of HDAC3 by phosphorylation at Tyr325, Tyr331, Tyr328. PMID 30317579
94. [this protein] up-regulates the activity of HIPK2 by phosphorylation. PMID 24196445
95. [this protein] up-regulates the activity of HK1 by phosphorylation at Tyr732. PMID 28054552
96. [this protein] up-regulates the activity of HK2 by phosphorylation. PMID 28054552
97. [this protein] up-regulates HSP90AB1 by phosphorylation at Tyr301. PMID 17855507
98. [this protein] up-regulates IGF1R by phosphorylation at Tyr1165, Tyr1166, Tyr1161. PMID 8940173, PMID 7493944
99. [this protein] up-regulates the activity of IGF1R by phosphorylation at Tyr980, Tyr1161, Tyr973, Tyr1346, Tyr1166. PMID 8940173, PMID 7493944
100. [this protein] up-regulates the activity of IKBKB by phosphorylation at Tyr188; target in IKK-complex. PMID 12707358
101. [this protein] up-regulates IKBKB by phosphorylation at Tyr188, Tyr199; target in IKK-complex. PMID 12645577
102. [this protein] up-regulates IKK-complex (complex) by phosphorylation. PMID 12645577, PMID 12707358
103. [this protein] up-regulates INPPL1 by phosphorylation at Tyr986, Tyr987. PMID 12235291
104. [this protein] up-regulates the activity of IQGAP1 by phosphorylation at Tyr1510. PMID 33087447
105. [this protein] up-regulates the activity of IRF3 by phosphorylation at Ser386, Tyr107. PMID 35468896
106. [this protein] up-regulates the activity of IRF4 by phosphorylation. PMID 23804646
107. [this protein] up-regulates the activity of JUP by phosphorylation at Tyr644. PMID 14517306
108. [this protein] up-regulates KCNA3 by phosphorylation at Tyr187, Tyr499. PMID 11812778
109. [this protein] up-regulates KCNB1 by phosphorylation at Tyr128. PMID 19622611
110. [this protein] up-regulates the activity of KCND3 by phosphorylation at Tyr108. PMID 22198508
111. [this protein] up-regulates the activity of KDR by phosphorylation at Tyr1175. PMID 19050761
112. [this protein] up-regulates the activity of KHDRBS1 by phosphorylation. PMID 15039213
113. [this protein] up-regulates the activity of KIT by phosphorylation at Tyr900. PMID 12878163
114. [this protein] up-regulates the activity of KLF16 by phosphorylation at Tyr10. PMID 22203677
115. [this protein] up-regulates KRAS by phosphorylation. PMID 9096340
116. [this protein] up-regulates the activity of KRAS by phosphorylation at Tyr64, Tyr32. PMID 34725361
117. [this protein] up-regulates the activity of LASP1 by phosphorylation at Tyr171. PMID 19718473
118. [this protein] up-regulates the activity of LMNA by phosphorylation at Tyr45. PMID 34385357
119. [this protein] up-regulates the activity of LPIN1 by phosphorylation at Tyr413, Tyr398, Tyr795. PMID 33203880
120. [this protein] up-regulates LRP1 by phosphorylation at Tyr4473. PMID 18381291
121. [this protein] up-regulates the activity of LRP1 by phosphorylation at Tyr4507. PMID 12789267
122. [this protein] up-regulates the quantity of MAPKAPK5 by phosphorylation at Tyr216, Tyr188. PMID 26042227
123. [this protein] up-regulates the activity of MEGF10 by phosphorylation. PMID 23954233
124. [this protein] up-regulates MPZL1 by phosphorylation at Tyr241, Tyr263. PMID 11751924
125. [this protein] up-regulates MUC1 by phosphorylation at Tyr1229. PMID 11152665
126. [this protein] up-regulates the activity of MYD88 by phosphorylation at Tyr58. PMID 35003083
127. [this protein] up-regulates MYLK by phosphorylation at Tyr464, Tyr471. PMID 11113114, PMID 12408982
128. [this protein] up-regulates the activity of NCKIPSD by phosphorylation. PMID 23342115
129. [this protein] up-regulates the activity of NDUFV2 by phosphorylation at Tyr193. PMID 22823520
130. [this protein] up-regulates the activity of NEDD4 by phosphorylation at Tyr43, Tyr585. PMID 25292214
131. [this protein] up-regulates NOS2 by phosphorylation at Tyr151. PMID 19875457
132. [this protein] up-regulates the activity of NOS3 by phosphorylation at Tyr81. PMID 32653904
133. [this protein] up-regulates NOXA1 by phosphorylation at Tyr110. PMID 20943948
134. [this protein] up-regulates the activity of NPHP1 by phosphorylation at Tyr721. PMID 21357692
135. [this protein] up-regulates the activity of NPHS1 by phosphorylation. PMID 22718751
136. [this protein] up-regulates the activity of NTRK1 by phosphorylation. PMID 20219970
137. [this protein] up-regulates the activity of NTRK2 by phosphorylation. PMID 23115189
138. [this protein] up-regulates PAK2 by phosphorylation at Tyr130. PMID 12215529
139. [this protein] up-regulates the activity of PANX1 by phosphorylation at Tyr199. PMID 30814251
140. [this protein] stabilizes PBK by phosphorylation at Tyr272, Tyr74. PMID 27016416
141. [this protein] up-regulates PDPK1 by phosphorylation at Tyr373, Tyr376. PMID 20643654
142. [this protein] up-regulates the activity of PDPK1 by phosphorylation at Tyr9. PMID 11481331
143. [this protein] up-regulates the activity of PIK3C3 by phosphorylation. PMID 24582588
144. [this protein] up-regulates PIP5K1C by phosphorylation at Tyr649. PMID 15738269
145. [this protein] up-regulates the activity of PKP3 by phosphorylation at Tyr195. PMID 25501895
146. [this protein] up-regulates the activity of PLCG1 by phosphorylation at Tyr783. PMID 7682059
147. [this protein] up-regulates the activity of PLEKHG2 by phosphorylation at Tyr489. PMID 24378532
148. [this protein] up-regulates the activity of PLSCR1 by phosphorylation at Tyr74, Tyr69. PMID 12871937
149. [this protein] up-regulates the activity of PRKCD by phosphorylation at Tyr334. PMID 17658731
150. [this protein] up-regulates PRKCI by phosphorylation at Tyr334, Tyr280, Tyr265. PMID 11713277
151. [this protein] up-regulates the activity of PRKD1 by phosphorylation at Tyr432, Tyr463, Tyr502. PMID 12637538
152. [this protein] up-regulates PRKD1 by phosphorylation at Tyr95. PMID 17804414
153. [this protein] up-regulates the activity of PTEN by phosphorylation at Tyr315, Tyr240. PMID 11948419
154. [this protein] up-regulates PTK2 by phosphorylation at Tyr861, Tyr742, Tyr577, Tyr407, Tyr397, Tyr576. PMID 15735019, PMID 17289681, PMID 17828307
155. [this protein] up-regulates PTK2B by phosphorylation at Tyr402. PMID 15695828
156. [this protein] up-regulates the activity of PTK7 by phosphorylation. PMID 24703874
157. [this protein] up-regulates PTPN6 by phosphorylation at Tyr564, Tyr536. PMID 14699166
158. [this protein] up-regulates the activity of PTPRA by phosphorylation at Tyr798. PMID 7518772
159. [this protein] up-regulates the activity of PTPRJ by phosphorylation at Tyr1320, Tyr1311. PMID 22898603
160. [this protein] up-regulates the activity of PTTG1IP by phosphorylation at Tyr174. PMID 23678037
161. [this protein] up-regulates the activity of PXN by phosphorylation at Tyr88. PMID 27447856
162. [this protein] up-regulates the activity of RAC1 by phosphorylation at Tyr64. PMID 30544910
163. [this protein] up-regulates RAC1 by phosphorylation. PMID 17991704
164. [this protein] up-regulates RACK1 by phosphorylation at Tyr228, Tyr246. PMID 12400005
165. [this protein] up-regulates RAF1 by phosphorylation at Tyr340, Tyr341. PMID 10998357, PMID 7692235, PMID 12551923
166. [this protein] up-regulates RAPGEF1 by phosphorylation at Tyr504. PMID 15320955
167. [this protein] up-regulates RGS16 by phosphorylation at Tyr168, Tyr177. PMID 12588871
168. [this protein] up-regulates RPS6KA3 by phosphorylation at Tyr529. PMID 18156174
169. [this protein] up-regulates the activity of RUNX1 by phosphorylation. PMID 26598521
170. [this protein] up-regulates the activity of SDHA by phosphorylation at Tyr215. PMID 22823520
171. [this protein] up-regulates the activity of SH3PXD2A by phosphorylation at Tyr558. PMID 24174371, PMID 20943948
172. [this protein] up-regulates the activity of SH3PXD2B by phosphorylation at Tyr508. PMID 20943948
173. [this protein] up-regulates the activity of SHC1 by phosphorylation at Tyr350, Tyr349. PMID 8939605
174. [this protein] up-regulates the activity of SHC3 by phosphorylation at Tyr301, Tyr219, Tyr283, Tyr218. PMID 11791173
175. [this protein] up-regulates the activity of SIAH2 by phosphorylation. PMID 23700162
176. [this protein] up-regulates the activity of SLC11A1 by phosphorylation at Tyr15. PMID 29723216
177. [this protein] stabilizes SLC6A4 by phosphorylation at Tyr142, Tyr47. PMID 21992875
178. [this protein] up-regulates the activity of SMAD3 by phosphorylation. PMID 28943431
179. [this protein] up-regulates SPRY2 by phosphorylation at Tyr55. PMID 15564375
180. [this protein] up-regulates SPTAN1 by phosphorylation at Tyr1176. PMID 11971983
181. [this protein] up-regulates [this protein] by phosphorylation at Tyr216, Tyr419. PMID 12753909, PMID 7578094
182. [this protein] up-regulates the activity of SRCIN1 by phosphorylation. PMID 8647432
183. [this protein] up-regulates the activity of STAP2 by phosphorylation at Tyr22, Tyr322. PMID 12540842
184. [this protein] up-regulates the activity of STAT1 by phosphorylation at Tyr701. PMID 14978237
185. [this protein] up-regulates the activity of STAT3 by phosphorylation at Tyr705. PMID 14551213, PMID 9566874
186. [this protein] up-regulates STAT5A by phosphorylation at Tyr694. PMID 11641791
187. [this protein] up-regulates STAT5B by phosphorylation at Tyr679. PMID 12621061
188. [this protein] up-regulates the activity of TEC by phosphorylation. PMID 19482777
189. [this protein] up-regulates TGFBR2 by phosphorylation at Tyr284. PMID 19114990
190. [this protein] up-regulates TIAM1 by phosphorylation. PMID 12810717
191. [this protein] up-regulates the activity of TLR3 by phosphorylation at Tyr759. PMID 27514533
192. [this protein] up-regulates the activity of TLR4 by phosphorylation. PMID 21712022
193. [this protein] up-regulates the activity of TNK2 by phosphorylation at Tyr860, Tyr859. PMID 36178070, PMID 26677978
194. [this protein] up-regulates TNS3 by phosphorylation at Tyr1173, Tyr1206, Tyr1256. PMID 19732724
195. [this protein] stabilizes TPI1 by phosphorylation. PMID 23266470
196. [this protein] up-regulates the activity of TRAF6 by phosphorylation at Tyr326, Tyr353, Tyr288, Tyr381, Tyr473, Tyr68. PMID 37977223
197. [this protein] up-regulates the activity of TRIM25 by phosphorylation at Tyr278. PMID 30100205
198. [this protein] up-regulates the activity of TRPC6 by phosphorylation at Tyr31. PMID 21471003
199. [this protein] up-regulates the activity of TXK by phosphorylation at Tyr420. PMID 11353545
200. [this protein] up-regulates UGT2B7 by phosphorylation at Tyr438. PMID 19289110
201. [this protein] up-regulates the activity of VAMP7 by phosphorylation at Tyr45. PMID 23471971
202. [this protein] up-regulates the activity of VAV1 by phosphorylation. PMID 28930674
203. [this protein] up-regulates the activity of VAV2 by phosphorylation. PMID 11448999
204. [this protein] up-regulates VAV3 by phosphorylation at Tyr173. PMID 17998938
205. [this protein] up-regulates the activity of VIL1 by phosphorylation at Tyr81, Tyr256, Tyr60. PMID 15342783
206. [this protein] up-regulates WASF1 by phosphorylation at Tyr125. PMID 16317717
207. [this protein] up-regulates the activity of WASL by phosphorylation. PMID 15791211
208. [this protein] up-regulates the activity of WBP2 by phosphorylation at Tyr192, Tyr231. PMID 21642474
209. [this protein] up-regulates WWOX by phosphorylation at Tyr33. PMID 15070730
210. [this protein] up-regulates the activity of YAP1 by phosphorylation at Tyr357, Tyr394, Tyr341. PMID 27013234
211. [this protein] up-regulates the activity of ZAP70 by phosphorylation. PMID 34161759
212. [this protein] down-regulates AP2B1 by phosphorylation at Tyr737. PMID 18938240
213. [this protein] down-regulates ARHGDIA by phosphorylation at Tyr156. PMID 16943322
214. [this protein] down-regulates ARRB1 by phosphorylation at Tyr54. PMID 17456551
215. [this protein] down-regulates CASP8 by phosphorylation at Tyr380. PMID 16619028
216. [this protein] down-regulates the activity of CAV1 by phosphorylation at Tyr14. PMID 12921535
217. [this protein] down-regulates CAV2 by phosphorylation at Tyr19, Tyr27. PMID 12091389, PMID 15504032
218. [this protein] destabilizes CDH1 by phosphorylation at Tyr754, Tyr797, Tyr753. PMID 27203386, PMID 31286874
219. [this protein] down-regulates CDH2 by phosphorylation at Tyr860, Tyr884, Tyr852, Tyr886. PMID 16371504
220. [this protein] down-regulates the activity of CDH5 by phosphorylation at Tyr658, Tyr731. PMID 16027153
221. [this protein] down-regulates CDKN1B by phosphorylation at Tyr74, Tyr88, Tyr89. PMID 17254967
222. [this protein] down-regulates CFL1 by phosphorylation at Tyr68. PMID 19802004
223. [this protein] down-regulates CHN2 by phosphorylation at Tyr21. PMID 17560670
224. [this protein] down-regulates CHRNA7 by phosphorylation at Tyr386, Tyr442. PMID 16251431
225. [this protein] down-regulates the activity of CNTNAP1 by phosphorylation. PMID 11672527
226. [this protein] down-regulates the activity of CTNNB1 by phosphorylation at Tyr86. PMID 11279024
227. [this protein] down-regulates CTTN by phosphorylation at Tyr486, Tyr446, Tyr470. PMID 12601080
228. [this protein] down-regulates the activity of CTTN by phosphorylation at Tyr421. PMID 15169891
229. [this protein] down-regulates DAG1 by phosphorylation at Tyr892. PMID 12795607
230. [this protein] down-regulates the activity of DAPK1 by phosphorylation at Tyr491, Tyr490. PMID 17803936
231. [this protein] down-regulates the activity of DMAP1 by phosphorylation at Tyr246. PMID 30553276
232. [this protein] down-regulates the activity of DNM2 by phosphorylation at Tyr597. PMID 33113375
233. [this protein] down-regulates EMD by phosphorylation at Tyr59, Tyr95, Tyr74. PMID 19789182
234. [this protein] destabilizes ENG by phosphorylation at Tyr612, Tyr614. PMID 25070888
235. [this protein] down-regulates the activity of ERRFI1 by phosphorylation. PMID 26280531
236. [this protein] destabilizes FXN by phosphorylation at Tyr118. PMID 25948553
237. [this protein] down-regulates GJA1 by phosphorylation at Tyr265, Tyr247. PMID 16916748
238. [this protein] down-regulates GRB10 by phosphorylation at Tyr67. PMID 10871840
239. [this protein] down-regulates the activity of HK1 by phosphorylation at Tyr732. PMID 28054552
240. [this protein] down-regulates HNF4A by phosphorylation at Tyr286, Tyr288, Tyr23. PMID 22308320
241. [this protein] down-regulates HNRNPK by phosphorylation at Tyr234, Tyr72, Tyr230, Tyr236, Tyr225, Tyr380. PMID 12052863
242. [this protein] down-regulates the activity of HRAS by phosphorylation at Tyr32. PMID 25157176
243. [this protein] down-regulates the activity of IKBKG by phosphorylation at Tyr374. PMID 23131831
244. [this protein] down-regulates the activity of ING1 by phosphorylation at Ser126. PMID 23585863
245. [this protein] down-regulates the activity of ITGAL by phosphorylation. PMID 25624455
246. [this protein] down-regulates the activity of ITGB2 by phosphorylation. PMID 25624455
247. [this protein] down-regulates the activity of ITGB3 by phosphorylation at Tyr785, Tyr773. PMID 11723131
248. [this protein] down-regulates KCNJ1 by phosphorylation at Tyr337. PMID 12217858, PMID 12556363
249. [this protein] down-regulates the activity of LATS1/2 (protein family) by phosphorylation. PMID 30889378
250. [this protein] down-regulates the activity of LRP6 by phosphorylation. PMID 25391905
251. [this protein] down-regulates the activity of MAPRE1 by phosphorylation at Tyr247. PMID 27698945
252. [this protein] down-regulates the activity of NELFCD by phosphorylation at Tyr14. PMID 22238675
253. [this protein] destabilizes NFKBIA by phosphorylation at Tyr42. PMID 9792645
254. [this protein] down-regulates the activity of PDCD6IP by phosphorylation at Tyr319. PMID 15557335
255. [this protein] down-regulates the activity of PDHA1 by phosphorylation at Tyr289. PMID 26848621
256. [this protein] down-regulates PPP2CA by phosphorylation at Tyr307. PMID 23796501
257. [this protein] down-regulates the activity of PRKAA2 by phosphorylation at Tyr179. PMID 34673141
258. [this protein] down-regulates the activity of PRMT5 by phosphorylation at Tyr324. PMID 32759981
259. [this protein] down-regulates PTEN by phosphorylation. PMID 12869565
260. [this protein] down-regulates the activity of PTP4A3 by phosphorylation at Tyr53. PMID 23691193
261. [this protein] down-regulates RASA1 by phosphorylation. PMID 11389730
262. [this protein] down-regulates the activity of RASGRF1 by phosphorylation. PMID 24597981
263. [this protein] down-regulates the activity of RHOA by phosphorylation at Tyr66, Tyr34. PMID 23027962
264. [this protein] down-regulates the activity of RHOU by phosphorylation at Tyr254. PMID 20547754
265. [this protein] down-regulates the activity of RRAS by phosphorylation at Tyr66. PMID 11682467
266. [this protein] down-regulates the activity of RUNX3 by phosphorylation. PMID 20100835
267. [this protein] down-regulates SH3GL1 by phosphorylation at Tyr315. PMID 16054026
268. [this protein] destabilizes SIRT2 by phosphorylation at Tyr104. PMID 24996174
269. [this protein] down-regulates the activity of SOCS1 by phosphorylation at Tyr80. PMID 31101761
270. [this protein] down-regulates the activity of [this protein] by phosphorylation at Tyr530. PMID 8755732
271. [this protein] down-regulates TERT by phosphorylation at Tyr707. PMID 12808100
272. [this protein] down-regulates the activity of TIAM1 by phosphorylation at Tyr384. PMID 19285946
273. [this protein] destabilizes TP53 by phosphorylation at Tyr220, Tyr126. PMID 25071020
274. [this protein] down-regulates the activity of TRIM28 by phosphorylation. PMID 23645696
275. [this protein] down-regulates the activity of VCL by phosphorylation at Tyr1133, Tyr100. PMID 15229287
276. [this protein] destabilizes VHL by phosphorylation at Tyr185. PMID 21212839
277. [this protein] down-regulates the activity of WNK4 by phosphorylation at Tyr1164, Tyr1113, Tyr1115. PMID 25805816
278. [this protein] down-regulates the activity of YY1 by phosphorylation. PMID 26198631
279. [this protein] acts, with unknown effect, on AFAP1 by phosphorylation at Tyr453, Tyr94, Tyr451, Tyr93. PMID 9655255
280. [this protein] acts, with unknown effect, on ANXA1 by phosphorylation at Thr216. PMID 24103589
281. [this protein] acts, with unknown effect, on ARHGDIB by phosphorylation at Tyr153, Tyr24. PMID 19321744
282. [this protein] acts, with unknown effect, on CDCP1 by phosphorylation at Tyr734. PMID 14739293
283. [this protein] acts, with unknown effect, on GRB2 by phosphorylation at Tyr160. PMID 20554525
284. [this protein] acts, with unknown effect, on GSN by phosphorylation at Tyr651, Tyr603, Tyr465, Tyr409. PMID 10210201
285. [this protein] acts, with unknown effect, on HLA-A by phosphorylation at Tyr344. PMID 6304688
286. [this protein] acts, with unknown effect, on KRT19 by phosphorylation at Tyr391. PMID 21049038
287. [this protein] acts, with unknown effect, on MMP14 by phosphorylation at Tyr573. PMID 17389600
288. [this protein] acts, with unknown effect, on NECTIN2 by phosphorylation at Tyr505. PMID 10962558
289. [this protein] acts, with unknown effect, on PLEKHG2 by phosphorylation at Tyr489. PMID 24378532
290. [this protein] acts, with unknown effect, on PROM1 by phosphorylation at Tyr828, Tyr852. PMID 19296573
291. [this protein] acts, with unknown effect, on RPS6KA3 by phosphorylation at Tyr488. PMID 18156174
292. [this protein] acts, with unknown effect, on RPS6KB2 by phosphorylation at Tyr45. PMID 16640565
293. [this protein] acts, with unknown effect, on SH3GL1 by phosphorylation at Tyr315. PMID 16054026

Regulator: SRC
Identifier: P12931
Protein name: Proto-oncogene tyrosine-protein kinase Src